itln1 (ZFIN:ZDB-GENE-060929-564)
Organism: Danio rerio
Type: Gene Ontology causal activity model

Annotated activities:
- itln1 has carbohydrate binding [PMID 29621532]
- itln1 has peptidoglycan binding [PMID 30195915]